Organism: Homo sapiens
Source: UniProt tissue, tissue

Members (211):
1. ABCA5, ABCA7, ACKR3, ACVR1C, ADCY2, AFF2, AKR1C3, ANP32A, APOE, ARHGAP23, ATN1, ATXN2, AZIN2, B3GAT2, B3GNT4, BACE2, BDNF, BMAL2, C1D, C5AR2, CABP1, CACNA1B, CACNA1C, CACNA1D, CASR, CDH13, CELF4, CHRFAM7A, CLCN3, CLPB, CMKLR2, CNTN5, CORT, CPA6, CPLX1, CPLX2, CSMD1, CSMD2, CSMD3, CYB561, DAO, DARS1, DCDC2, DDO, DGKB, DGKI, DHCR24, DIP2B, DMTF1, DNAJB6
2. DOCK6, DSCAML1, DUSP26, ECEL1, ENC1, EPHA5, EZR, FAIM2, FLNB, FNDC4, FTSJ1, GABBR2, GABRP, GALR2, GPER1, GPR21, GPR26, GPR27, GPR45, GPR55, GPR61, GPR62, GPR87, GPRC5B, GRIN2C, GRM3, GRM4, GRM7, HCAR1, HCN1, HCN4, HSD17B6, HTR1B, HTR3A, HTR3B, HTR7, IL15RA, IL1RAPL1, ITM2C, KALRN, KCNAB1, KCNAB2, KCNB1, KCND2, KCNH3, KCNH4, KCNJ4, KCNK1, KCNK2, KCNMB1
3. KCNMB4, KCNQ5, KIAA0319, KIAA0513, KISS1R, KLK8, KMT2C, LINGO1, LPAR4, LPAR5, LRRC4C, LY6H, MAPK10, MCHR2, METTL5, MFRP, MIR9-1HG, MLC1, MSRA, MT-RNR2, MTNR1A, MTNR1B, NAALAD2, NFATC4, NGEF, NMUR1, NOVA1, NPB, NPBWR1, NPBWR2, NPDC1, NPY2R, NR2E1, NRCAM, NTRK2, OPRD1, OSTN, OXGR1, PAK3, PATE2, PCDH11X, PCDH11Y, PLD3, PORCN, POU5F1, POU6F1, PRAF2, PRICKLE1, PRR7, PSIP1
4. PTK2B, PUM1, PUM2, QRFPR, RAB10, RBM11, RBM4, RELN, REST, RNF11, RYR1, RYR2, RYR3, SATB2, SCN11A, SERAC1, SHANK1, SHC3, SLC17A6, SLC17A7, SLC17A8, SLC1A1, SLC1A3, SLC22A3, SLC25A25, SLC29A4, SLC30A6, SLC4A5, SLC6A7, SLC7A3, SLCO1A2, SNAP25, SNTG1, SNTG2, SORCS2, SPHK2, SPRN, SRR, STK24, STXBP5L, SULT4A1, SYP, SYT17, SYT4, TAAR1, TAAR2, TAAR5, TAAR6, TDP1, TDP2
5. TENT2, THOC2, TM4SF20, TOR1A, TTLL7, UGP2, ULK3, WWC1, ZACN, ZNF131, ZNF653

Category: Hippocampus